A biochemical reaction

Equation:
D-Galactosamine + Protein N(pi)-phospho-L-histidine <=> D-Galactosamine 6-phosphate + Protein histidine

Compounds:
- Protein histidine (C00615, C7H8N4O2R2)
- D-Galactosamine (C02262, C6H13NO5)
- Protein N(pi)-phospho-L-histidine (C04261, C7H9N4O5PR2)
- D-Galactosamine 6-phosphate (C06377, C6H14NO8P)

Substrate-product pairs:
- D-Galactosamine / D-Galactosamine 6-phosphate (RC00017)
- Protein histidine / Protein N(pi)-phospho-L-histidine (RC03206)

Pathways:
- Galactose metabolism (map00052)
- Amino sugar and nucleotide sugar metabolism (map00520)
- Metabolic pathways (map01100)

This reaction is protein-N(pi)-phosphohistidine:D-galactosamine 6-phosphotransferase.
KEGG reaction R08367

Enzymes:
- (EC 2.7.1.-)

Orthologs:
- N-acetylgalactosamine PTS system EIIA component (agaF, K02744)
- galactosamine PTS system EIIB component (agaB, K10984): E. coli agaB
- galactosamine PTS system EIIC component (agaC, K10985): E. coli agaC
- galactosamine PTS system EIID component (agaD, K10986): E. coli agaD
